EC 1.1.1.28: D-lactate dehydrogenase (BRENDA) (part 1 of 6)
Synonyms: D-(-)-lactate dehydrogenase, D-(-)-lactate dehydrogenase (NAD), D-isomer specific 2-hydroxyacid dehydrogenase NAD-binding protein, D-lactate dehydrogenase, D-lactic acid dehydrogenase, D-lactic dehydrogenase, D-LDH, D-LDH-like enzyme, D-LDH0653, D-LDH1, D-LDH2, D-LDH3, D-LDH82319, D-nLDH, D-specific lactic dehydrogenase, dehydrogenase, D-lactate, DLD1, DLDH, DLDH744, ECBD_2243, ECLDH, FD35_GL001981, Fermentative lactate dehydrogenase, FN0511, FNLDH, lactic acid dehydrogenase, ldb0101, Ldb1010, LDH, LdhA, ldhd, LDHD1, LDHD2, LDHD3, LdhTi, Ljd-LDH, MGG_01202, NAD-dependent D-lactate dehydrogenase, PA0927, PALDH, Respiratory D-lactate dehydrogenase, SO_0968, tp0037, WP_013906894
BRENDA pathways: C4 and CAM-carbon fixation; L-lactaldehyde degradation; alanine metabolism; citric acid cycle; glycolate and glyoxylate degradation; lactate fermentation; methylaspartate cycle; serine metabolism
KEGG pathways: Biosynthesis of secondary metabolites; Carbon fixation in photosynthetic organisms; Glycine, serine and threonine metabolism; Glycolysis / Gluconeogenesis; Glyoxylate and dicarboxylate metabolism; Methane metabolism; Microbial metabolism in diverse environments; Phenylalanine metabolism; Propanoate metabolism; Pyruvate metabolism; Tropane, piperidine and pyridine alkaloid biosynthesis; Tyrosine metabolism
MetaCyc pathways: (S)-lactate fermentation to propanoate, acetate and hydrogen; Bifidobacterium shunt; C4 photosynthetic carbon assimilation cycle, NAD-ME type; D-xylose degradation IV; L-alanine degradation II (to D-lactate); L-alanine degradation VI (reductive Stickland reaction); L-arabinose degradation IV; L-leucine degradation IV (reductive Stickland reaction); L-phenylalanine degradation IV (mammalian, via side chain); L-phenylalanine degradation VI (reductive Stickland reaction); L-serine biosynthesis II; TCA cycle I (prokaryotic); TCA cycle II (plants and fungi); TCA cycle III (animals); TCA cycle IV (2-oxoglutarate decarboxylase); TCA cycle V (2-oxoglutarate synthase); TCA cycle VIII (Chlamydia); anaerobic energy metabolism (invertebrates, cytosol); formaldehyde assimilation I (serine pathway); gluconeogenesis I; gluconeogenesis III; glyoxylate cycle; heterolactic fermentation; incomplete reductive TCA cycle; malate/L-aspartate shuttle pathway; methylaspartate cycle; mixed acid fermentation; photorespiration I; photorespiration II; photorespiration III; pyruvate fermentation to (R)-lactate; pyruvate fermentation to (S)-lactate; pyruvate fermentation to propanoate I; reductive TCA cycle I; reductive TCA cycle II; rosmarinic acid biosynthesis II; superpathway of fermentation (Chlamydomonas reinhardtii); superpathway of glucose and xylose degradation; superpathway of glyoxylate cycle and fatty acid degradation; tropane alkaloids biosynthesis; vancomycin resistance I

Protein in Lactiplantibacillus pentosus: studied in [Ishikura 2005, Shinoda 2005, Zhu 2015a]
Natural substrates and products in Lactiplantibacillus pentosus: D-3-phenylpyruvate + NADH + H+ <=> D-3-phenyllactate + NAD+ (product: i.e. 2-hydroxy-3-phenylpropanoic acid) [Zhu 2015a]; pyruvate + NADH + H+ <=> (R)-lactate + NAD+ [Zhu 2015a]
Substrates and products in Lactiplantibacillus pentosus: 2-ketocaproate + NADH -> 2-hydroxycaproate + NAD+ [Ishikura 2005]; 2-ketoisocaproate + NADH -> 2-hydroxyisocaproate + NAD+ [Ishikura 2005]; 2-ketoisovalerate + NADH -> 2-hydroxyisovalerate + NAD+ [Ishikura 2005]; 2-ketovalerate + NADH -> 2-hydroxyvalerate + NAD+ [Ishikura 2005]; 2-oxobutyrate + NADH + H+ -> 2-hydroxybutyrate + NAD+ [Ishikura 2005, Shinoda 2005]; 2-oxoglutarate + NADH + H+ -> 2-hydroxypentanedioate + NAD+ [Ishikura 2005]; hydroxypyruvate + NADH -> glycerate + NAD+ [Ishikura 2005]; oxaloacetate + NADH -> malate + NAD+ [Ishikura 2005]; phenylpyruvate + NADH -> phenyllactate + NAD+ [Ishikura 2005]; pyruvate + NADH + H+ -> (R)-lactate + NAD+ [Ishikura 2005, Shinoda 2005]; glyoxylate + NADH + H+ -> hydroxyacetic acid + NAD+ [Shinoda 2005]; hydroxypyruvate + NADH + H+ -> glycerate + NAD+ [Shinoda 2005]; D-LDH is an NADH-dependent reductase, substrate reduction is accompanied by the oxidation of NADH to NAD? [Zhu 2015a]
Cofactors in Lactiplantibacillus pentosus: NADH [Ishikura 2005, Zhu 2015a]; NAD+ [Zhu 2015a]
Inhibitors (-) in Lactiplantibacillus pentosus: formate [Shinoda 2005]; oxamate [Shinoda 2005]
Ki in Lactiplantibacillus pentosus: 2.8 mM for oxamate (30°C, pH 5.5, wild-type enzyme) [Shinoda 2005]; 43 mM for oxamate (30°C, pH 5.5, mutant enzyme N97D) [Shinoda 2005]; 44 mM for formate (30°C, pH 5.5, wild-type enzyme) [Shinoda 2005]; 140 mM for formate (30°C, pH 5.5, mutant enzyme N97D) [Shinoda 2005]
KM in Lactiplantibacillus pentosus: 0.03 mM for phenylpyruvate (30°C, pH 5.5, mutant enzyme Y52A) [Ishikura 2005]; 0.06 mM for phenylpyruvate (30°C, pH 5.5, mutant enzyme Y52L) [Ishikura 2005]; 0.12 mM for pyruvate (30°C, pH 5.5, wild-type enzyme) [Ishikura 2005, Shinoda 2005]; 0.124 mM for 2-ketoisocaproate (30°C, pH 5.5, mutant enzyme Y52L) [Ishikura 2005]; 0.14 mM for phenylpyruvate (30°C, pH 5.5, mutant enzyme Y52V) [Ishikura 2005]; 0.15 mM for 2-ketovalerate (30°C, pH 5.5, mutant enzyme Y52L) [Ishikura 2005]; 0.28 mM for Hydroxypyruvate (30°C, pH 5.5, wild-type enzyme) [Ishikura 2005, Shinoda 2005]; 0.38 mM for 2-Ketobutyrate (30°C, pH 5.5, mutant enzyme Y52L) [Ishikura 2005]; 0.7 mM for 2-ketoisocaproate (30°C, pH 5.5, mutant enzyme Y52V) [Ishikura 2005]; 0.8 mM for 2-ketovalerate (30°C, pH 5.5, mutant enzyme Y52V) [Ishikura 2005]; 0.8 mM for phenylpyruvate (30°C, pH 5.5, wild-type enzyme) [Ishikura 2005]; 1.18 mM for 2-ketocaproate (30°C, pH 5.5, mutant enzyme Y52R) [Ishikura 2005]; 1.8 mM for pyruvate (30°C, pH 5.5, mutant enzyme Y52L) [Ishikura 2005]; 2.1 mM for phenylpyruvate (30°C, pH 5.5, mutant enzyme Y52R) [Ishikura 2005]; 2.1 mM for Hydroxypyruvate (30°C, pH 5.5, mutant enzyme Y52R/F299G) [Ishikura 2005]; 2.2 mM for oxaloacetate (30°C, pH 5.5, wild-type enzyme) [Ishikura 2005]; 3 mM for Hydroxypyruvate (30°C, pH 5.5, mutant enzyme Y52L) [Ishikura 2005]; 3.5 mM for 2-Ketobutyrate (30°C, pH 5.5, mutant enzyme Y52V) [Ishikura 2005]; 3.8 mM for oxaloacetate (30°C, pH 5.5, mutant enzyme Y52R) [Ishikura 2005]; 5.5 mM for 2-ketoisovalerate (30°C, pH 5.5, wild-type enzyme) [Ishikura 2005]; 6.9 mM for phenylpyruvate (30°C, pH 5.5, mutant enzyme Y52R/F299G) [Ishikura 2005]; 7.2 mM for phenylpyruvate (30°C, pH 5.5, mutant enzyme F299S) [Ishikura 2005]; 8.1 mM for 2-Ketobutyrate (30°C, pH 5.5, wild-type enzyme) [Ishikura 2005]; 8.7 mM for phenylpyruvate (30°C, pH 5.5, mutant enzyme Y52T/D299S) [Ishikura 2005]; 8.7 mM for Hydroxypyruvate (30°C, pH 5.5, mutant enzyme Y52V) [Ishikura 2005]; 11.7 mM for 2-ketovalerate (30°C, pH 5.5, mutant enzyme Y52A) [Ishikura 2005]; 12.1 mM for 2-ketoisocaproate (30°C, pH 5.5, mutant enzyme Y52A) [Ishikura 2005]; 12.6 mM for pyruvate (30°C, pH 5.5, mutant enzyme Y52A) [Ishikura 2005]; 13.1 mM for pyruvate (30°C, pH 5.5, mutant enzyme Y52V) [Ishikura 2005]; 13.3 mM for 2-ketocaproate (30°C, pH 5.5, wild-type enzyme) [Ishikura 2005]; 14.1 mM for 2-ketocaproate (30°C, pH 5.5, mutant enzyme Y52R/F299G) [Ishikura 2005]; 15.5 mM for 2-Ketoglutarate (30°C, pH 5.5, wild-type enzyme) [Ishikura 2005]
KM in Lactiplantibacillus pentosus: 17 mM for Hydroxypyruvate (30°C, pH 5.5, mutant enzyme Y52A) [Ishikura 2005]; 17 mM for 2-ketovalerate (30°C, pH 5.5, wild-type enzyme) [Ishikura 2005]; 18.6 mM for Hydroxypyruvate (30°C, pH 5.5, mutant enzyme F299S) [Ishikura 2005]; 18.6 mM for 2-ketoisovalerate (30°C, pH 5.5, mutant enzyme Y52L) [Ishikura 2005]; 20.2 mM for Hydroxypyruvate (30°C, pH 5.5, mutant enzyme Y52R) [Ishikura 2005]; 20.8 mM for 2-Ketobutyrate (30°C, pH 5.5, mutant enzyme Y52A) [Ishikura 2005]; 22 mM for phenylpyruvate (30°C, pH 5.5, mutant enzyme F299G) [Ishikura 2005]; 31 mM for pyruvate (30°C, pH 5.5, mutant enzyme F299G) [Ishikura 2005]; 31 mM for 2-ketoisocaproate (30°C, pH 5.5, wild-type enzyme) [Ishikura 2005]; 43.1 mM for oxaloacetate (30°C, pH 5.5, mutant enzyme F299S) [Ishikura 2005]; 51 mM for 2-ketocaproate (30°C, pH 5.5, mutant enzyme Y52V) [Ishikura 2005]; 53 mM for Hydroxypyruvate (30°C, pH 5.5, mutant enzyme F299G) [Ishikura 2005]; 102 mM for 2-ketocaproate (30°C, pH 5.5, mutant enzyme Y52A) [Ishikura 2005]; 189 mM for 2-ketocaproate (30°C, pH 5.5, mutant enzyme Y52L) [Ishikura 2005]; 5.4 mM for glyoxylate (30°C, pH 5.5, wild-type enzyme) [Shinoda 2005]; 8.1 mM for 2-oxobutyrate (30°C, pH 5.5, wild-type enzyme) [Shinoda 2005]; 8.2 mM for pyruvate (30°C, pH 5.5, mutant enzyme N97D) [Shinoda 2005]; 29 mM for Hydroxypyruvate (30°C, pH 5.5, mutant enzyme N97D) [Shinoda 2005]; 58 mM for 2-oxobutyrate (30°C, pH 5.5, mutant enzyme N97D) [Shinoda 2005]; 72 mM for glyoxylate (30°C, pH 5.5, mutant enzyme N97D) [Shinoda 2005]
kcat in Lactiplantibacillus pentosus: 0.056 s-1 for 2-ketocaproate (30°C, pH 5.5, mutant enzyme Y52L) [Ishikura 2005]; 0.3 s-1 for 2-ketocaproate (30°C, pH 5.5, mutant enzyme Y52V) [Ishikura 2005]; 0.31 s-1 for phenylpyruvate (30°C, pH 5.5, mutant enzyme Y52R) [Ishikura 2005]; 0.36 s-1 for 2-ketocaproate (30°C, pH 5.5, mutant enzyme Y52R/F299G) [Ishikura 2005]; 0.48 s-1 for oxaloacetate (30°C, pH 5.5, mutant enzyme Y52R) [Ishikura 2005]; 0.51 s-1 for 2-Ketoglutarate (30°C, pH 5.5, wild-type enzyme) [Ishikura 2005]; 0.7 s-1 for 2-ketocaproate (30°C, pH 5.5, mutant enzyme Y52A) [Ishikura 2005]; 2.1 s-1 for phenylpyruvate (30°C, pH 5.5, mutant enzyme F299S) [Ishikura 2005]; 2.8 s-1 for phenylpyruvate (30°C, pH 5.5, mutant enzyme Y52R/F299G) [Ishikura 2005]; 3.4 s-1 for phenylpyruvate (30°C, pH 5.5, mutant enzyme F299G) [Ishikura 2005]; 5.2 s-1 for phenylpyruvate (30°C, pH 5.5, mutant enzyme Y52T/D299S) [Ishikura 2005]; 5.7 s-1 for 2-ketovalerate (30°C, pH 5.5, wild-type enzyme) [Ishikura 2005]; 6.5 s-1 for oxaloacetate (30°C, pH 5.5, mutant enzyme F299S) [Ishikura 2005]; 8.1 s-1 for Hydroxypyruvate (30°C, pH 5.5, mutant enzyme F299G) [Ishikura 2005]; 11.1 s-1 for 2-ketoisocaproate (30°C, pH 5.5, wild-type enzyme) [Ishikura 2005]; 11.7 s-1 for 2-ketoisovalerate (30°C, pH 5.5, mutant enzyme Y52L) [Ishikura 2005]; 13.8 s-1 for Hydroxypyruvate (30°C, pH 5.5, mutant enzyme Y52R) [Ishikura 2005]; 15.8 s-1 for 2-ketoisocaproate (30°C, pH 5.5, mutant enzyme Y52A) [Ishikura 2005]; 15.9 s-1 for 2-ketocaproate (30°C, pH 5.5, mutant enzyme Y52R) [Ishikura 2005]; 17 s-1 for 2-ketoisocaproate (30°C, pH 5.5, mutant enzyme Y52V) [Ishikura 2005]; 19 s-1 for Hydroxypyruvate (30°C, pH 5.5, mutant enzyme Y52R/F299G) [Ishikura 2005]; 21 s-1 for 2-ketocaproate (30°C, pH 5.5, wild-type enzyme) [Ishikura 2005]; 22 s-1 for pyruvate (30°C, pH 5.5, mutant enzyme F299G) [Ishikura 2005]; 25.5 s-1 for pyruvate (30°C, pH 5.5, mutant enzyme Y52A) [Ishikura 2005]; 27 s-1 for 2-ketoisovalerate (30°C, pH 5.5, wild-type enzyme) [Ishikura 2005]; 35.8 s-1 for Hydroxypyruvate (30°C, pH 5.5, mutant enzyme F299S) [Ishikura 2005]; 37 s-1 for pyruvate (30°C, pH 5.5, mutant enzyme Y52V) [Ishikura 2005]; 40 s-1 for phenylpyruvate (30°C, pH 5.5, wild-type enzyme) [Ishikura 2005]; 41 s-1 for 2-Ketobutyrate (30°C, pH 5.5, mutant enzyme Y52V) [Ishikura 2005]; 41.5 s-1 for 2-Ketobutyrate (30°C, pH 5.5, mutant enzyme Y52A) [Ishikura 2005]; 50 s-1 for Hydroxypyruvate (30°C, pH 5.5, mutant enzyme Y52V) [Ishikura 2005]
kcat in Lactiplantibacillus pentosus: 55.7 s-1 for 2-ketovalerate (30°C, pH 5.5, mutant enzyme Y52A) [Ishikura 2005]; 65.7 s-1 for 2-ketoisocaproate (30°C, pH 5.5, mutant enzyme Y52L) [Ishikura 2005]; 102 s-1 for 2-ketovalerate (30°C, pH 5.5, mutant enzyme Y52V) [Ishikura 2005]; 104 s-1 for Hydroxypyruvate (30°C, pH 5.5, mutant enzyme Y52A) [Ishikura 2005]; 118 s-1 for 2-Ketobutyrate (30°C, pH 5.5, wild-type enzyme) [Ishikura 2005]; 171 s-1 for phenylpyruvate (30°C, pH 5.5, mutant enzyme Y52V) [Ishikura 2005]; 175 s-1 for 2-Ketobutyrate (30°C, pH 5.5, mutant enzyme Y52L) [Ishikura 2005]; 213 s-1 for pyruvate (30°C, pH 5.5, mutant enzyme Y52L) [Ishikura 2005]; 232 s-1 for phenylpyruvate (30°C, pH 5.5, mutant enzyme Y52A) [Ishikura 2005]; 257 s-1 for Hydroxypyruvate (30°C, pH 5.5, wild-type enzyme) [Ishikura 2005]; 280 s-1 for oxaloacetate (30°C, pH 5.5, wild-type enzyme) [Ishikura 2005]; 321 s-1 for pyruvate (30°C, pH 5.5, wild-type enzyme) [Ishikura 2005]; 334 s-1 for 2-ketovalerate (30°C, pH 5.5, mutant enzyme Y52L) [Ishikura 2005]; 407 s-1 for Hydroxypyruvate (30°C, pH 5.5, mutant enzyme Y52L) [Ishikura 2005]; 778 s-1 for phenylpyruvate (30°C, pH 5.5, mutant enzyme Y52L) [Ishikura 2005]; 4.5 s-1 for 2-oxobutyrate (30°C, pH 5.5, mutant enzyme N97D) [Shinoda 2005]; 38 s-1 for Hydroxypyruvate (30°C, pH 5.5, mutant enzyme N97D) [Shinoda 2005]; 50 s-1 for glyoxylate (30°C, pH 5.5, mutant enzyme N97D) [Shinoda 2005]; 120 s-1 for 2-oxobutyrate (30°C, pH 5.5, wild-type enzyme) [Shinoda 2005]; 260 s-1 for Hydroxypyruvate (30°C, pH 5.5, wild-type enzyme) [Shinoda 2005]; 270 s-1 for pyruvate (30°C, pH 5.5, mutant enzyme N97D) [Shinoda 2005]; 270 s-1 for glyoxylate (30°C, pH 5.5, wild-type enzyme) [Shinoda 2005]; 320 s-1 for pyruvate (30°C, pH 5.5, wild-type enzyme) [Shinoda 2005]
Function in Lactiplantibacillus pentosus: the side chain of residue Tyr52 locates very near the C3 substituent group of 2-ketoacid substrate and is associated with the recognition of substrate side chain [Zhu 2015a]
Variants in Lactiplantibacillus pentosus: F299G (mutation reduces enzyme activity with less marked change in substrate preference) [Ishikura 2005]; F299S (mutation reduces enzyme activity with less marked change in substrate preference) [Ishikura 2005]; Y52A (mutation induces high activity and preference for large aliphatic 2-ketoacids and phenylpyruvate) [Ishikura 2005]; Y52D (mutation severely reduces enzyme activity) [Ishikura 2005]; Y52R (mutation severely reduces enzyme activity, preference for large aliphatic 2-ketoacids and phenylpyruvate) [Ishikura 2005]; Y52R/F299G (mutation abolishes activity with pyruvate, 2-ketobutyrate, 2-ketovalerate, 2-ketoisovalerate, 2-ketoisocaproate and oxaloacetate, weak activity with 2-ketocaproate, 2-ketoglutarate and phenylpyruvate) [Ishikura 2005]; Y52T (mutation severely reduces enzyme activity) [Ishikura 2005]; Y52T/F299S (mutation abolishes activity with pyruvate, 2-ketobutyrate, 2-ketovalerate, 2-ketoisovalerate, 2-ketoisocaproate, 2-ketoglutarate and oxaloacetate, weak activity with hydroxypyruvate and phenylpyruvate) [Ishikura 2005]; Y52V (mutation induces high activity and preference for large aliphatic 2-ketoacids and phenylpyruvate) [Ishikura 2005]; Y52A (site-directed mutagenesis, enhancement of phenyllactic acid biosynthesis by recognition site replacement of D-lactate dehydrogenase from Lactobacillus pentosus) [Zhu 2015a]; Y52L (site-directed mutagenesis, enhancement of phenyllactic acid biosynthesis by recognition site replacement of D-lactate dehydrogenase from Lactobacillus pentosus) [Zhu 2015a]; Y52V (site-directed mutagenesis, enhancement of phenyllactic acid biosynthesis by recognition site replacement of D-lactate dehydrogenase from Lactobacillus pentosus. Escherichia coli pET-28a-d-ldh produces 12.2 g phenyllactate/l in 3 h with a molar conversion rate of 61%, while Escherichia coli pET-28a-d-ldhY52V produces 15.6 g phenyllactate/l with a molar conversion rate of 77%. Site-directed mutagenesis of d-ldh markedly improves D-phenyllactate yield and substrate conversion rate. Phenyllactate yield does not show a significant increase when higher glucose amounts are added. Method optimization, overview) [Zhu 2015a]
pH optimum in Lactiplantibacillus pentosus: 7 (assay at) [Zhu 2015a]
Temperature optimum in Lactiplantibacillus pentosus: 37 °C (assay at) [Zhu 2015a]
Crystal structure in Lactiplantibacillus pentosus: hanging drop vapour diffusion method [Shinoda 2005]
Cloning in Lactiplantibacillus pentosus: gene ldhD, subcloning in Escherichia coli straiin DH5alpha, functional overexpression of phenyllactic acid-overproducing enzyme mutant in Escherichia coli strain BL21 (DE3), optimal induction at 25°C [Zhu 2015a]
Names used in Lactiplantibacillus pentosus: D-LDH [Zhu 2015a]

Protein in Pediococcus acidilactici: studied in [Garvie 1980, Mu 2012]; ldhD (E0NDE9) [Lee 2019]
Natural substrates and products in Pediococcus acidilactici: (R)-lactate + NAD+ -> pyruvate + NADH [Garvie 1980]; (R)-lactate + NAD+ <=> pyruvate + NADH + H+ [Mu 2012]; phenylpyruvate + NADH + H+ -> (R)-3-phenyllactate + NAD+ [Mu 2012]
Substrates and products in Pediococcus acidilactici: 2-oxobutanoate + NADH + H+ -> 2-hydroxybutanoate + NAD+ [Lee 2019]; 3-methyl-2-oxobutanoate + NADH + H+ -> 2-hydroxy-3-methylbutanoate + NAD+ [Lee 2019]; phenylpyruvate + NADH + H+ -> (R)-3-phenyllactate + NAD+ [Lee 2019]
Cofactors in Pediococcus acidilactici: NAD+ [Garvie 1980, Mu 2012]; NADH [Garvie 1980, Mu 2012]
Metals and ions in Pediococcus acidilactici: Mn2+ (activates by 25% at 1 mM) [Mu 2012]; poor effects by 1 mM Ca2+, Zn2+, Mg2+, Ba2+, and Co2+ [Mu 2012]
Inhibitors (-) in Pediococcus acidilactici: ADP [Garvie 1980]; ATP [Garvie 1980]; iodoacetamide [Garvie 1980]; iodoacetate [Garvie 1980]; oxamate [Garvie 1980]; Cu2+ (inhibits 35% at 1 mM) [Mu 2012]; Fe2+ (inhibits 25% at 1 mM) [Mu 2012]
KM in Pediococcus acidilactici: 0.09 mM for pyruvate (recombinant enzyme, pH 5.5, 30°C) [Mu 2012]; 2.9 mM for phenylpyruvate (recombinant enzyme, pH 5.5, 30°C) [Mu 2012]; 0.16 mM for phenylpyruvate (mutant Y51A, pH 5.5, 30°C) [Lee 2019]; 0.17 mM for phenylpyruvate (mutant Y51L, pH 5.5, 30°C) [Lee 2019]; 0.22 mM for phenylpyruvate (mutant Y51F, pH 5.5, 30°C) [Lee 2019]; 0.22 mM for phenylpyruvate (mutant Y51M, pH 5.5, 30°C) [Lee 2019]; 0.4 mM for phenylpyruvate (mutant Y51S, pH 5.5, 30°C) [Lee 2019]; 2.6 mM for phenylpyruvate (wild-type, pH 5.5, 30°C) [Lee 2019]; 2.7 mM for 2-oxobutanoate (mutant Y51F, pH 5.5, 30°C) [Lee 2019]; 7.5 mM for 2-oxobutanoate (mutant Y51M, pH 5.5, 30°C) [Lee 2019]; 7.7 mM for 3-methyl-2-oxobutanoate (mutant Y51F, pH 5.5, 30°C) [Lee 2019]; 8.6 mM for 3-methyl-2-oxobutanoate (mutant Y51M, pH 5.5, 30°C) [Lee 2019]; 11 mM for 2-oxobutanoate (wild-type, pH 5.5, 30°C) [Lee 2019]; 12 mM for 2-oxobutanoate (mutant Y51L, pH 5.5, 30°C) [Lee 2019]; 12 mM for 3-methyl-2-oxobutanoate (mutant Y51L, pH 5.5, 30°C) [Lee 2019]; 38 mM for 3-methyl-2-oxobutanoate (wild-type, pH 5.5, 30°C) [Lee 2019]
kcat in Pediococcus acidilactici: 305 s-1 for phenylpyruvate (recombinant enzyme, pH 5.5, 30°C) [Mu 2012]; 33.9 s-1 for 3-methyl-2-oxobutanoate (wild-type, pH 5.5, 30°C) [Lee 2019]; 41.3 s-1 for phenylpyruvate (wild-type, pH 5.5, 30°C) [Lee 2019]; 50.7 s-1 for 2-oxobutanoate (wild-type, pH 5.5, 30°C) [Lee 2019]; 76.2 s-1 for 3-methyl-2-oxobutanoate (mutant Y51M, pH 5.5, 30°C) [Lee 2019]; 90.2 s-1 for 3-methyl-2-oxobutanoate (mutant Y51L, pH 5.5, 30°C) [Lee 2019]; 99.4 s-1 for 2-oxobutanoate (mutant Y51F, pH 5.5, 30°C) [Lee 2019]; 152 s-1 for 2-oxobutanoate (mutant Y51M, pH 5.5, 30°C) [Lee 2019]; 179 s-1 for 3-methyl-2-oxobutanoate (mutant Y51F, pH 5.5, 30°C) [Lee 2019]; 199 s-1 for 2-oxobutanoate (mutant Y51L, pH 5.5, 30°C) [Lee 2019]; 239 s-1 for phenylpyruvate (mutant Y51S, pH 5.5, 30°C) [Lee 2019]; 269 s-1 for phenylpyruvate (mutant Y51A, pH 5.5, 30°C) [Lee 2019]; 376 s-1 for phenylpyruvate (mutant Y51L, pH 5.5, 30°C) [Lee 2019]; 391 s-1 for phenylpyruvate (mutant Y51F, pH 5.5, 30°C) [Lee 2019]; 462 s-1 for phenylpyruvate (mutant Y51M, pH 5.5, 30°C) [Lee 2019]
kcat/KM in Pediococcus acidilactici: 105 mM-1 s-1 for phenylpyruvate (recombinant enzyme, pH 5.5, 30°C) [Mu 2012]; 3157 mM-1 s-1 for pyruvate (recombinant enzyme, pH 5.5, 30°C) [Mu 2012]; 0.89 mM-1 s-1 for 3-methyl-2-oxobutanoate (wild-type, pH 5.5, 30°C) [Lee 2019]; 4.4 mM-1 s-1 for 2-oxobutanoate (wild-type, pH 5.5, 30°C) [Lee 2019]; 6-12 mM-1 s-1 for phenylpyruvate (mutant Y51S, pH 5.5, 30°C) [Lee 2019]; 7.4 mM-1 s-1 for 3-methyl-2-oxobutanoate (mutant Y51L, pH 5.5, 30°C) [Lee 2019]; 8.9 mM-1 s-1 for 3-methyl-2-oxobutanoate (mutant Y51M, pH 5.5, 30°C) [Lee 2019]; 15.9 mM-1 s-1 for phenylpyruvate (wild-type, pH 5.5, 30°C) [Lee 2019]; 16.8 mM-1 s-1 for 2-oxobutanoate (mutant Y51L, pH 5.5, 30°C) [Lee 2019]; 20.7 mM-1 s-1 for 2-oxobutanoate (mutant Y51M, pH 5.5, 30°C) [Lee 2019]; 23.2 mM-1 s-1 for 3-methyl-2-oxobutanoate (mutant Y51F, pH 5.5, 30°C) [Lee 2019]; 37.2 mM-1 s-1 for 2-oxobutanoate (mutant Y51F, pH 5.5, 30°C) [Lee 2019]; 1720 mM-1 s-1 for phenylpyruvate (mutant Y51A, pH 5.5, 30°C) [Lee 2019]; 1880 mM-1 s-1 for phenylpyruvate (mutant Y51F, pH 5.5, 30°C) [Lee 2019]; 2130 mM-1 s-1 for phenylpyruvate (mutant Y51M, pH 5.5, 30°C) [Lee 2019]; 2200 mM-1 s-1 for phenylpyruvate (mutant Y51L, pH 5.5, 30°C) [Lee 2019]
Specific activity in Pediococcus acidilactici: 140 µmol/min/mg (purified recombinant enzyme, substrate phenylpyruvate, pH 5.5, 30°C) [Mu 2012]; 422 µmol/min/mg (purified recombinant enzyme, substrate pyruvate, pH 5.5, 30°C) [Mu 2012]
Variants in Pediococcus acidilactici: F298L (negligible activity) [Lee 2019]; F298V (negligible activity) [Lee 2019]; N76A (reduced activity compared to wild-type) [Lee 2019]; N76I (negligible activity) [Lee 2019]; N76L (reduced activity compared to wild-type) [Lee 2019]; N76V (reduced activity compared to wild-type) [Lee 2019]; V77I (reduced activity compared to wild-type) [Lee 2019]; Y100F (reduced activity compared to wild-type) [Lee 2019]; Y100I (negligible activity) [Lee 2019]; Y100L (negligible activity) [Lee 2019]; Y51A (mutant with improved catalytic efficiency on phenylpyruvate) [Lee 2019]; Y51F (mutant with improved catalytic efficiency on 2-oxobutanoate and 3-methyl-2-oxobutanoate of 37.2 and 23.2 per s and mM, respectively) [Lee 2019]; Y51L (mutant with improved catalytic efficiency on phenylpyruvate of 2200 per s and mM) [Lee 2019]; Y51M (mutant with improved catalytic efficiency on phenylpyruvate) [Lee 2019]; Y51S (mutant with improved catalytic efficiency on phenylpyruvate) [Lee 2019]
Subunits in Pediococcus acidilactici: x * 37000, recombinant His6-tagged enzyme, SDS-PAGE [Mu 2012]
Molecular weight in Pediococcus acidilactici: 37000 Da (x * 37000, recombinant His6-tagged enzyme, SDS-PAGE) [Mu 2012]
pH optimum in Pediococcus acidilactici: 5.5 [Mu 2012]
pH range in Pediococcus acidilactici: 4-7 (activity range, profile, overview) [Mu 2012]
Temperature optimum in Pediococcus acidilactici: 30 °C [Mu 2012]
Temperature range in Pediococcus acidilactici: 20-70 °C (activity range, profile, overview) [Mu 2012]
Thermal stability in Pediococcus acidilactici: 30-40 °C (the enzyme is significantly stable below 30°C, but the activity decreases significantly above 40°C) [Mu 2012]
Crystal structure in Pediococcus acidilactici: homology modeling of structure [Lee 2019]
Cloning in Pediococcus acidilactici: expression of the His6-tagged enzyme in Escherichia coli strain BL21(DE3) [Mu 2012]
Purification in Pediococcus acidilactici: recombinant His6-tagged enzyme from Escherichia coli strain BL21(DE3) by nickel affinity chromatography [Mu 2012]
Names used in Pediococcus acidilactici: D-LDH [Mu 2012, Lee 2019]; ldhd [Lee 2019]

Protein in Escherichia coli: studied in [Garvie 1980, Zhu 2005]; dld (P06149) [Dym 2000]; gene ldhA [Okino 2008]; A0A140N893 [Furukawa 2014, Furukawa 2018]
Reaction and mechanism in Escherichia coli: (R)-lactate + NAD+ = pyruvate + NADH + H+ (allosteric mechanism) [Furukawa 2014]
Natural substrates and products in Escherichia coli: (R)-lactate + NAD+ -> pyruvate + NADH [Garvie 1980, Dym 2000]; effect of a single-gene knockout on the metabolic regulation in Escherichia coli for D-lactate production under microaerobic condition [Zhu 2005]; pyruvate + NADH + H+ <=> (R)-lactate + NAD+ [Okino 2008]; (R)-lactate + NAD+ <=> pyruvate + NADH + H+ [Furukawa 2014]
Substrates and products in Escherichia coli: pyruvate + NADH + H+ <=> (R)-lactate + NAD+ (a highly stereospecific reaction leading to 98-99%optical purity of the product) [Okino 2008]; 2-oxobutyrate + NADH + H+ <=> 2-hydroxybutyrate + NAD+ [Furukawa 2014]; glyoxylate + NADH + H+ <=> hydroxyacetate + NAD+ [Furukawa 2014]; hydroxypyruvate + NADH + H+ <=> glycerate + NAD+ [Furukawa 2014]; the enzyme ECLDH exhibits high substrate specificity toward pyruvate. No or poor activity with 2-oxovalerate, 2-oxoisovalerate, 2-oxocaproate, 2-oxoisocaproate, phenylpyruvate, and hydroxyphenylpyruvate [Furukawa 2014]; oxaloacetate + NADH + H+ <=> malate + NAD+ [Furukawa 2014]; pyruvate + NADH + H+ <=> (R)-lactate + NAD+ [Furukawa 2014]
Cofactors in Escherichia coli: NAD+ [Garvie 1980, Furukawa 2014]; NADH [Garvie 1980, Furukawa 2014]; FAD [Dym 2000]
Metals and ions in Escherichia coli: Mg2+ [Okino 2008]; Mn2+ [Okino 2008]
Activators (+) in Escherichia coli: no activation of the enzyme by fructose 1,6-bisphosphate and Mg2+ [Furukawa 2014]
Inhibitors (-) in Escherichia coli: ADP [Garvie 1980]; ATP [Garvie 1980]; iodoacetamide [Garvie 1980]; iodoacetate [Garvie 1980]; oxamate [Garvie 1980]; p-hydroxymercuribenzoate [Garvie 1980]; sodium arsenite [Garvie 1980]; oxaloacetate [Furukawa 2014]; oxamate (constant inhibition at pH 7.0 and pH 8.0) [Furukawa 2014]
Ki in Escherichia coli: inhibition kinetics [Furukawa 2014]; 5 mM for oxaloacetate (pH 7.0, 30°C, recombinant enzyme) [Furukawa 2014]
KM in Escherichia coli: kinetics and allosteric mechanism of D-LDHs, overview. The enzyme shows a hyperbolic shaped pyruvate saturation curve below pH 6.5, and shows positive cooperativity in the pyruvate saturation curve above pH 7.5 [Furukawa 2014]; 0.055 mM for NADH (pH 7.0, 30°C, recombinant enzyme) [Furukawa 2014]; 0.088 mM for NADH (pH 8.0, 30°C, recombinant enzyme) [Furukawa 2014]; 0.09 mM for NADH (pH 8.0, 30°C, recombinant enzyme, with Mg2+) [Furukawa 2014]; 0.092 mM for NADH (pH 8.0, 30°C, recombinant enzyme, with fructose 1,6-bisphosphate) [Furukawa 2014]; 2.6 mM for pyruvate (pH 7.0, 30°C, recombinant enzyme) [Furukawa 2014]; 6.5 mM for pyruvate (pH 8.0, 30°C, recombinant enzyme, with fructose 1,6-bisphosphate) [Furukawa 2014]; 7.2 mM for pyruvate (pH 8.0, 30°C, recombinant enzyme, with Mg2+) [Furukawa 2014]; 7.6 mM for pyruvate (pH 8.0, 30°C, recombinant enzyme) [Furukawa 2014]; 12 mM for Hydroxypyruvate (pH 7.0, 30°C, recombinant enzyme) [Furukawa 2014]; 20 mM for glyoxylate (pH 7.0, 30°C, recombinant enzyme) [Furukawa 2014]; 30 mM for 2-oxobutyrate (pH 7.0, 30°C, recombinant enzyme) [Furukawa 2014]; 54 mM for oxaloacetate (pH 7.0, 30°C, recombinant enzyme) [Furukawa 2014]
kcat in Escherichia coli: 31 s-1 for 2-oxobutyrate (pH 7.0, 30°C, recombinant enzyme) [Furukawa 2014]; 50 s-1 for Hydroxypyruvate (pH 7.0, 30°C, recombinant enzyme) [Furukawa 2014]; 100 s-1 for glyoxylate (pH 7.0, 30°C, recombinant enzyme) [Furukawa 2014]; 370 s-1 for pyruvate (pH 8.0, 30°C, recombinant enzyme, with Mg2+) [Furukawa 2014]; 380 s-1 for pyruvate (pH 8.0, 30°C, recombinant enzyme) [Furukawa 2014]; 400 s-1 for pyruvate (pH 8.0, 30°C, recombinant enzyme, with fructose 1,6-bisphosphate) [Furukawa 2014]; 410 s-1 for pyruvate (pH 7.0, 30°C, recombinant enzyme) [Furukawa 2014]; 640 s-1 for NADH (pH 7.0, 30°C, recombinant enzyme) [Furukawa 2014]; 690 s-1 for NADH (pH 8.0, 30°C, recombinant enzyme, with Mg2+) [Furukawa 2014]; 710 s-1 for NADH (pH 8.0, 30°C, recombinant enzyme) [Furukawa 2014]; 730 s-1 for NADH (pH 8.0, 30°C, recombinant enzyme, with fructose 1,6-bisphosphate) [Furukawa 2014]; 1100 s-1 for oxaloacetate (pH 7.0, 30°C, recombinant enzyme) [Furukawa 2014]
kcat/KM in Escherichia coli: 1 mM-1 s-1 for 2-oxobutyrate (pH 7.0, 30°C, recombinant enzyme) [Furukawa 2014]; 4.2 mM-1 s-1 for Hydroxypyruvate (pH 7.0, 30°C, recombinant enzyme) [Furukawa 2014]; 5.3 mM-1 s-1 for glyoxylate (pH 7.0, 30°C, recombinant enzyme) [Furukawa 2014]; 21 mM-1 s-1 for oxaloacetate (pH 7.0, 30°C, recombinant enzyme) [Furukawa 2014]; 50 mM-1 s-1 for pyruvate (pH 8.0, 30°C, recombinant enzyme) [Furukawa 2014]; 51 mM-1 s-1 for pyruvate (pH 8.0, 30°C, recombinant enzyme, with Mg2+) [Furukawa 2014]; 61 mM-1 s-1 for pyruvate (pH 8.0, 30°C, recombinant enzyme, with fructose 1,6-bisphosphate) [Furukawa 2014]; 160 mM-1 s-1 for pyruvate (pH 7.0, 30°C, recombinant enzyme) [Furukawa 2014]; 7700 mM-1 s-1 for NADH (pH 8.0, 30°C, recombinant enzyme, with Mg2+) [Furukawa 2014]; 8000 mM-1 s-1 for NADH (pH 8.0, 30°C, recombinant enzyme, with fructose 1,6-bisphosphate) [Furukawa 2014]; 8100 mM-1 s-1 for NADH (pH 8.0, 30°C, recombinant enzyme) [Furukawa 2014]; 12000 mM-1 s-1 for NADH (pH 7.0, 30°C, recombinant enzyme) [Furukawa 2014]
Specific activity in Escherichia coli: activity of the recombinant enzyme in Corynebacerium glutamicum compared to the wild-type enzyme in Escherichia coli, overview [Okino 2008]
Function in Escherichia coli: evolution (although both types of enzymes, NAD-dependent D- and L-lactate dehydrogenases (D-LDH, EC 1.1.1.28; and L-LDH, EC 1.1.1.27) catalyze identical reactions except for the distinct chirality of the lactate product, they are evolutionarily distinct from each other. Allosteric mechanism of D-LDHs, overview) [Furukawa 2014]; metabolism (the enzyme acts at the last step of the glycolytic pathway under anaerobic conditions) [Furukawa 2014]
Localisation in Escherichia coli: inner membrane (cytoplasmic side) [Dym 2000]
Subunits in Escherichia coli: homooctamer (8 * 38500, about, sequence calculation, the apparently octameric form of ECLDH is likely an artificial product due to the overexpression, and exhibits slightly but significantly lower specific activity than the tetrameric form) [Furukawa 2014]; homotetramer (4 * 38500, about, sequence calculation) [Furukawa 2014]
Molecular weight in Escherichia coli: 38500 Da [Furukawa 2014]; 150000 Da (recombinant His-tagged enzyme, peak 2, gel filtration) [Furukawa 2014]; 330000 Da (recombinant His-tagged enzyme, peak 1, gel filtration) [Furukawa 2014]
pH optimum in Escherichia coli: 6.4-7.5 [Garvie 1980]; 7.5 (assay at) [Okino 2008]; 7-8 (assay at) [Furukawa 2014]
Temperature optimum in Escherichia coli: 30 °C (assay at) [Furukawa 2014]
pH stability in Escherichia coli: 5-10 (purified recombinant His-tagged enzyme, 30°C, 1 h, stable at) [Furukawa 2014]
Thermal stability in Escherichia coli: 49 °C (purified recombinant His-tagged enzyme, pH 8.0, stable up to) [Furukawa 2014]
Crystal structure in Escherichia coli: 1.9 A resolution [Dym 2000]; comparison of the apo and ternary complex structures of Fusobacterium nucleatum FnLDH and Escherichia coli EcLDH and Pseudomonas aeruginosa PaLDH. FnLDH and EcLDH exhibit positive cooperativity in substrate binding, and PaLDH shows negatively cooperative substrate binding. The three enzymes consistently form homotetrameric structures with three symmetric axes, the P-, Q-, and R-axes, which allows apo-FnLDH and EcLDH to form wide intersubunit contact surfaces between the opened catalytic domains of the two Q-axis-related subunits in coordination with their asymmetric and distorted quaternary structures. apo-PaLDH possesses a highly symmetrical quaternary structure and partially closed catalytic domains that are favorable for initial substrate binding and forms virtually no intersubunit contact surface between the catalytic domains [Furukawa 2018]
Cloning in Escherichia coli: gene ldhA, expression in an enzyme-deficient ldhA-null Corynebacterium glutamicum strain resulting in increased production of D-lactate [Okino 2008]; gene ecd_01352, recombinant expression of His-tagged enzyme in Escherichia coli strain Rosetta2 (DE3) [Furukawa 2014]
Purification in Escherichia coli: recombinant His-tagged enzyme from Escherichia coli strain Rosetta2 (DE3) by two different steps of affinity chromatography, and ultrafiltration [Furukawa 2014]
Names used in Escherichia coli: D-lactate dehydrogenase [Okino 2008]; D-LDH [Okino 2008, Furukawa 2014]; ECBD_2243 [Furukawa 2014, Furukawa 2018]; ECLDH [Furukawa 2014]

References:
[Garvie 1980] Garvie, E.I. Bacterial lactate dehydrogenases (1980), Microbiol. Rev., 44, 106-139.
[Dym 2000] Dym, O.; Pratt, E.A.; Ho, C.; Eisenberg, D. The crystal structure of D-lactate dehydrogenase, a peripheral membrane respiratory enzyme (2000), Proc. Natl. Acad. Sci. USA, 97, 9413-9418.
[Ishikura 2005] Ishikura, Y.; Tsuzuki, S.; Takahashi, O.; Tokuda, C.; Nakanishi, R.; Shinoda, T.; Taguchi, H. Recognition site for the side chain of 2-ketoacid substrate in D-lactate dehydrogenase (2005), J. Biochem., 138, 741-749.
[Shinoda 2005] Shinoda, T.; Arai, K.; Shigematsu-Iida, M.; Ishikura, Y.; Tanaka, S.; Yamada, T.; Kimber, M.S.; Pai, E.F.; Fushinobu, S.; Taguchi, H. Distinct conformation-mediated functions of an active site loop in the catalytic reactions of NAD-dependent D-lactate dehydrogenase and formate dehydrogenase (2005), J. Biol. Chem., 280, 17068-17075.
[Zhu 2005] Zhu, J.; Shimizu, K. Effect of a single-gene knockout on the metabolic regulation in Escherichia coli for D-lactate production under microaerobic condition (2005), Metab. Eng., 7, 104-115.
[Okino 2008] Okino, S.; Suda, M.; Fujikura, K.; Inui, M.; Yukawa, H. Production of D-lactic acid by Corynebacterium glutamicum under oxygen deprivation (2008), Appl. Microbiol. Biotechnol., 78, 449-454.
[Mu 2012] Mu, W.; Yu, S.; Jiang, B.; Li, X. Characterization of D-lactate dehydrogenase from Pediococcus acidilactici that converts phenylpyruvic acid into phenyllactic acid (2012), Biotechnol. Lett., 34, 907-911.
[Furukawa 2014] Furukawa, N.; Miyanaga, A.; Togawa, M.; Nakajima, M.; Taguchi, H. Diverse allosteric and catalytic functions of tetrameric D-lactate dehydrogenases from three Gram-negative bacteria (2014), AMB Express, 4, 76.
[Zhu 2015a] Zhu, Y.; Hu, F.; Zhu, Y.; Wang, L.; Qi, B. Enhancement of phenyllactic acid biosynthesis by recognition site replacement of D-lactate dehydrogenase from Lactobacillus pentosus (2015), Biotechnol. Lett., 37, 1233-1241.
[Lee 2019] Lee, H.S.; Park, J.; Yoo, Y.J.; Yeon, Y.J. Engineering D-lactate dehydrogenase from Pediococcus acidilactici for improved ctivity on 2-hydroxy acids with bulky C3 functional group (2019), Appl. Biochem. Biotechnol., 189, 1141-1155 .
[Furukawa 2018] Furukawa, N.; Miyanaga, A.; Nakajima, M.; Taguchi, H. Structural basis of sequential allosteric transitions in tetrameric D-lactate dehydrogenases from three Gram-negative bacteria (2018), Biochemistry, 57, 5388-5406 .